SynGO synapse annotation of Prkar2b
Organism: Mus musculus
Type: Gene Ontology causal activity model
Rationale: Zhong et.al. use overexpression of GFP-tagged proteins to test the subcellular localization of PKA subunits in hippocampal slice cultures. They observe that PKA R1a-GFP is present in dendrites, including dendritic spines (Figure 2C, D). It is also observed that PKA R1a-GFP expression is somewhat reduced in the axon. This indicates that this experiment has at least some specificity, but the evidence is not very strong.. Experimental description: Cultured hippocampal slices were prepared (Stoppini et al., 1991 ) from P6-7 rats or mice in accordance with the animal care and use guidelines of Cold Spring Harbor Laboratory and Janelia Farm Research Institute. Experiments were performed at 8-16 days in vitro.
Gene products: Prkar2b

Annotated activities:
1. activity of Prkar2b [PMID 19447092]
   occurs in: postsynapse (part of glutamatergic synapse (part of hippocampal formation)) [PMID 19447092]